Complex: Augmin complex
Organism: Drosophila melanogaster
Complex Portal accession: CPX-9861
Also called: HAUS complex

Regulates mitotic spindle assembly and centrosome integrity and is required for completion of cytokinesis. The complex interacts with the gamma-tubulin ring complex (CPX-2801) and this interaction is required for spindle assembly.

Gene Ontology: regulation of microtubule nucleation (GO:0010968); centrosome cycle (GO:0007098); HAUS complex (GO:0070652); spindle assembly (GO:0051225)

Components:
dgt5 (Augmin complex subunit dgt5, UniProt Q7K4B4)
dgt6 (Augmin complex subunit dgt6, UniProt Q9VAP2)
dgt2 (Augmin complex subunit dgt2, UniProt Q9VKD6)
msd5 (Augmin complex subunit msd5, UniProt Q9W0G6)
msd1 (Augmin complex subunit msd1, UniProt Q9W0G7)
wac (Augmin complex subunit wac, UniProt Q9W0S8)
dgt3 (Augmin complex subunit dgt3, UniProt Q9W2P0)
dgt4 (Augmin complex subunit dgt4, UniProt Q9W4M8)

Evidence: biological system reconstruction evidence based on inference from background scientific knowledge used in manual assertion (ECO:0005547)
References: PMID 38587100, PMID 18443220